Participants:
- (S)-lactate: CHEBI:16651; formula C3H5O3, charge -1; SMILES C[C@H](O)C(=O)[O-]
- ATP [ATP(4−)]: CHEBI:30616; formula C10H12N5O13P3, charge -4; SMILES Nc1ncnc2c1ncn2[C@@H]1O[C@H](COP(=O)([O-])OP(=O)([O-])OP(=O)([O-])[O-])[C@@H](O)[C@H]1O
- H(+) [hydron]: CHEBI:15378; formula H, charge 1; SMILES [H+]
- (S)-lactoyl-AMP [(S)-lactoyl-AMP(1−)]: CHEBI:231470; formula C13H17N5O9P, charge -1; SMILES C[C@H](O)C(=O)OP(=O)([O-])OC[C@H]1O[C@@H](n2cnc3c(N)ncnc32)[C@H](O)[C@@H]1O
- diphosphate [diphosphate(3−)]: CHEBI:33019; formula HO7P2, charge -3; SMILES O=P([O-])([O-])OP(=O)([O-])O
Reaction SMILES (left to right): C[C@H](O)C(=O)[O-].NC1=NC=NC2=C1N=CN2[C@@H]1O[C@H](COP(=O)([O-])OP(=O)([O-])OP(=O)([O-])[O-])[C@@H](O)[C@H]1O.[H+]>>C[C@H](O)C(=O)OP(=O)([O-])OC[C@H]1O[C@@H](N2C=NC3=C2N=CN=C3N)[C@H](O)[C@@H]1O.O=P([O-])([O-])OP(=O)([O-])O
Status: approved, chemically balanced.

Enzymes curated in Swiss-Prot (9 proteins, 6 organisms):
- Escherichia coli (strain K12): alaS, Alanine--tRNA ligase (P00957; physiological direction left-to-right; experimental; PMID:38653238)
- Homo sapiens (Human): AARS1, Alanine--tRNA ligase, cytoplasmic (P49588; physiological direction left-to-right; experimental; PMID:38512451, PMID:38653238, PMID:39322678); AARS2, Alanine--tRNA ligase, mitochondrial (Q5JTZ9; physiological direction left-to-right; experimental; PMID:39322678)
- Mesocricetus auratus (Golden hamster): Aars1, Alanine--tRNA ligase, cytoplasmic (Q8CFX8; by sequence model)
- Mus musculus (Mouse): Aars2, Alanine--tRNA ligase, mitochondrial (Q14CH7; physiological direction left-to-right; by sequence model); Aars1, Alanine--tRNA ligase, cytoplasmic (Q8BGQ7; by sequence model)
- Pongo abelii (Sumatran orangutan) (Pongo pygmaeus abelii): AARS1, Alanine--tRNA ligase, cytoplasmic (Q5RC02; by sequence model)
- Rattus norvegicus (Rat): Aars2, Alanine--tRNA ligase, mitochondrial (D3ZX08; physiological direction left-to-right; by sequence model); Aars1, Alanine--tRNA ligase, cytoplasmic (P50475; by sequence model)

Literature: PMID:38653238, PMID:38512451

These participants make up RHEA:80271: (S)-lactate + ATP + H(+) = (S)-lactoyl-AMP + diphosphate
Gene Ontology function: GO:0141207 peptide lactyltransferase (ATP-dependent) activity
